Left side:
- ent-cassa-12,15-dien-2-one: CHEBI:138969; formula C20H30O, charge 0; SMILES C=CC1=CC[C@@H]2[C@H](CC[C@@H]3C(C)(C)CC(=O)C[C@@]23C)[C@@H]1C
- reduced [NADPH--hemoprotein reductase]: GENERIC:11964; reactive part FMNH2 (CHEBI:57618)
- O2 [dioxygen]: CHEBI:15379; formula O2, charge 0; SMILES O=O
Right side:
- ent-3beta-hydroxycassa-12,15-dien-2-one [ent-3β-hydroxycassa-12,15-dien-2-one]: CHEBI:138970; formula C20H30O2, charge 0; SMILES C=CC1=CC[C@@H]2[C@H](CC[C@@H]3C(C)(C)[C@H](O)C(=O)C[C@@]23C)[C@@H]1C
- oxidized [NADPH--hemoprotein reductase]: GENERIC:11965; reactive part FMN (CHEBI:58210)
- H2O [water]: CHEBI:15377; formula H2O, charge 0; SMILES O
- H(+) [hydron]: CHEBI:15378; formula H, charge 1; SMILES [H+]
Reaction SMILES (left to right): [H][C@@]12CC=C(C=C)[C@@H](C)[C@@]1([H])CC[C@]1([H])C(C)(C)CC(=O)C[C@@]21C.CC1=C(C)C=C2C(=C1)NC1=C(NC(=O)NC1=O)N2C[C@H](O)[C@H](O)[C@H](O)COP(=O)([O-])[O-].O=O>>[H][C@@]12CC=C(C=C)[C@@H](C)[C@@]1([H])CC[C@]1([H])C(C)(C)[C@H](O)C(=O)C[C@@]21C.CC1=C(C)C=C2C(=C1)/N=C1/C(=O)[N-]C(=O)N=C1N2C[C@H](O)[C@H](O)[C@H](O)COP(=O)([O-])[O-].[H]O[H].[H+]
Status: approved, chemically balanced.

Literature: PMID:25758958, PMID:21985968

These participants make up RHEA:55492: ent-cassa-12,15-dien-2-one + reduced [NADPH--hemoprotein reductase] + O2 = ent-3beta-hydroxycassa-12,15-dien-2-one + oxidized [NADPH--hemoprotein reductase] + H2O + H(+)
Cross-references: MetaCyc RXN-18942; KEGG R11984
Comment: RHEA:55492 part of RHEA:55480
